erastin (part 2 of 3)
Homo sapiens, Comparative Toxicogenomics Database, MeSH C477224

- erastin affects cellular iron ion homeostasis, in Salivary Glands, Cell Line, Tumor (PMID 38253083)
- erastin affects cellular iron ion homeostasis, in Cervix Uteri, Cell Line, Tumor (PMID 38727079)
- erastin affects cellular iron ion homeostasis, in HeLa Cells (PMID 38727079)
- erastin affects cellular iron ion homeostasis, in Hep G2 Cells (PMID 39983889)
- [erastin affects cellular iron ion homeostasis] which results in increased abundance of Iron, in Lens, Crystalline, Epithelial Cells, Cell Line (PMID 37648051)
- [erastin affects cellular iron ion homeostasis] which results in increased abundance of Iron, in Lens, Crystalline, Epithelial Cells, Cell Line, Mitochondria (PMID 37648051)
- [erastin affects cellular iron ion homeostasis] which results in increased abundance of Iron, in Salivary Glands, Cell Line, Tumor (PMID 38253083)
- [erastin affects cellular iron ion homeostasis] which results in increased abundance of Iron, in Cervix Uteri, Cell Line, Tumor (PMID 38727079)
- [erastin affects cellular iron ion homeostasis] which results in increased abundance of Iron, in HeLa Cells (PMID 38727079)
- [erastin affects cellular iron ion homeostasis] which results in increased abundance of Iron, in Hep G2 Cells (PMID 39983889)
- erastin affects the reaction [FXN protein affects the reaction [[CYP2E1 protein affects the susceptibility to Ethanol] which affects cellular iron ion homeostasis]], in Hep G2 Cells, Mitochondria (PMID 33017621)
- erastin promotes the reaction [[eriodictyol affects cellular iron ion homeostasis] which results in increased abundance of Iron], in Ovary, Cell Line, Tumor, Mitochondria (PMID 37020356)
- erastin promotes the reaction [[Ropivacaine affects cellular iron ion homeostasis] which results in increased abundance of Iron], in Ovary, Cell Line, Tumor (PMID 36124980)
- erastin promotes the reaction [[valtrate affects cellular iron ion homeostasis] which results in increased abundance of Iron], in A549 Cells (PMID 36048842)
- erastin promotes the reaction [[valtrate affects cellular iron ion homeostasis] which results in increased abundance of Iron], in Lung, Cell Line, Tumor (PMID 36048842)
- ferrostatin-1 affects the reaction [KDM4A protein affects the reaction [[cobaltous chloride results in decreased abundance of Oxygen] inhibits the reaction [[erastin affects cellular iron ion homeostasis] which results in increased abundance of Iron]]], in Cervix Uteri, Cell Line, Tumor (PMID 38727079)
- ferrostatin-1 affects the reaction [KDM4A protein affects the reaction [[cobaltous chloride results in decreased abundance of Oxygen] inhibits the reaction [[erastin affects cellular iron ion homeostasis] which results in increased abundance of Iron]]], in HeLa Cells (PMID 38727079)
- ferrostatin-1 inhibits the reaction [[erastin affects cellular iron ion homeostasis] which results in increased abundance of Iron], in Lens, Crystalline, Epithelial Cells, Cell Line (PMID 37648051)
- ferrostatin-1 inhibits the reaction [[erastin affects cellular iron ion homeostasis] which results in increased abundance of Iron], in Lens, Crystalline, Epithelial Cells, Cell Line, Mitochondria (PMID 37648051)
- ferrostatin-1 inhibits the reaction [[erastin affects cellular iron ion homeostasis] which results in increased abundance of Iron], in Cervix Uteri, Cell Line, Tumor (PMID 38727079)
- ferrostatin-1 inhibits the reaction [[erastin affects cellular iron ion homeostasis] which results in increased abundance of Iron], in HeLa Cells (PMID 38727079)
- ferrostatin-1 promotes the reaction [[cobaltous chloride results in decreased abundance of Oxygen] inhibits the reaction [[erastin affects cellular iron ion homeostasis] which results in increased abundance of Iron]], in Cervix Uteri, Cell Line, Tumor (PMID 38727079)
- ferrostatin-1 promotes the reaction [[cobaltous chloride results in decreased abundance of Oxygen] inhibits the reaction [[erastin affects cellular iron ion homeostasis] which results in increased abundance of Iron]], in HeLa Cells (PMID 38727079)
- KDM4A protein affects the reaction [[cobaltous chloride results in decreased abundance of Oxygen] inhibits the reaction [[erastin affects cellular iron ion homeostasis] which results in increased abundance of Iron]], in Cervix Uteri, Cell Line, Tumor (PMID 38727079)
- KDM4A protein affects the reaction [[cobaltous chloride results in decreased abundance of Oxygen] inhibits the reaction [[erastin affects cellular iron ion homeostasis] which results in increased abundance of Iron]], in HeLa Cells (PMID 38727079)
- NNMT protein affects the reaction [[erastin affects cellular iron ion homeostasis] which results in increased abundance of Iron], in Hep G2 Cells (PMID 39983889)
- NOTCH1 protein affects the reaction [[erastin affects cellular iron ion homeostasis] which results in increased abundance of Iron], in Salivary Glands, Cell Line, Tumor (PMID 38253083)
- [PRKD2 protein affects the susceptibility to erastin] which affects cellular iron ion homeostasis, in A549 Cells (PMID 37951334)
- [PRKD2 protein affects the susceptibility to erastin] which affects cellular iron ion homeostasis, in Lung, Cell Line, Tumor (PMID 37951334)
- [[PRKD2 protein affects the susceptibility to erastin] which affects cellular iron ion homeostasis] which affects the abundance of Iron, in A549 Cells (PMID 37951334)
- [[PRKD2 protein affects the susceptibility to erastin] which affects cellular iron ion homeostasis] which affects the abundance of Iron, in Lung, Cell Line, Tumor (PMID 37951334)
- 2-(5-benzo(1,3)dioxol-5-yl-2-tert-butyl-3H-imidazol-4-yl)-6-methylpyridine hydrochloride inhibits the reaction [erastin results in decreased cellular metabolic process], in Kidney Tubules, Proximal, Cell Line, Transformed (PMID 30804470)
- [2-methyl-2H-pyrazole-3-carboxylic acid (2-methyl-4-o-tolylazophenyl)amide co-treated with erastin] results in decreased cellular metabolic process, in Bronchi, Epithelial Cells, Cell Line, Transformed (PMID 38641223)
- 4-(5-benzo(1,3)dioxol-5-yl-4-pyridin-2-yl-1H-imidazol-2-yl)benzamide inhibits the reaction [erastin results in decreased cellular metabolic process], in Kidney Tubules, Proximal, Cell Line, Transformed (PMID 30804470)
- 6,7-dimethyl-2-(2E)-3-(1-methyl-2-phenyl-1H-pyrrolo(2,3-b)pyridin-3-yl-prop-2-enoyl)-1,2,3,4-tetrahydroisoquinoline hydrochloride inhibits the reaction [erastin results in decreased cellular metabolic process], in Kidney Tubules, Proximal, Cell Line, Transformed (PMID 30804470)
- 6-hydroxy-2,5,7,8-tetramethylchroman-2-carboxylic acid inhibits the reaction [erastin results in decreased cellular metabolic process], in Kidney Tubules, Proximal, Cell Line, Transformed (PMID 30804470)
- [AHR protein affects the susceptibility to erastin] which results in decreased cellular metabolic process, in Bronchi, Epithelial Cells, Cell Line, Transformed (PMID 38641223)
- AR protein affects the reaction [erastin results in decreased cellular metabolic process], in Prostate, Cell Line, Tumor (PMID 39309439)
- astaxanthine inhibits the reaction [erastin results in decreased cellular metabolic process], in Lens, Crystalline, Epithelial Cells, Cell Line (PMID 37648051)
- benzyloxycarbonylvalyl-alanyl-aspartyl fluoromethyl ketone inhibits the reaction [erastin results in decreased cellular metabolic process], in Kidney Tubules, Proximal, Cell Line, Transformed (PMID 30804470)
- [cobaltous chloride results in decreased abundance of Oxygen] inhibits the reaction [erastin results in decreased cellular metabolic process], in Cervix Uteri, Cell Line, Tumor (PMID 38727079)
- [cobaltous chloride results in decreased abundance of Oxygen] inhibits the reaction [erastin results in decreased cellular metabolic process], in HeLa Cells (PMID 38727079)
- cordycepin inhibits the reaction [erastin results in decreased cellular metabolic process], in Kidney Tubules, Proximal, Cell Line, Transformed (PMID 38014886)
- Cyclosporine inhibits the reaction [erastin results in decreased cellular metabolic process], in Kidney Tubules, Proximal, Cell Line, Transformed (PMID 30804470)
- darolutamide promotes the reaction [erastin results in decreased cellular metabolic process], in Prostate, Cell Line, Tumor (PMID 39309439)
- Deferoxamine inhibits the reaction [erastin results in decreased cellular metabolic process], in Kidney Tubules, Proximal, Cell Line, Transformed (PMID 30804470)
- erastin promotes the reaction [arenobufagin results in decreased cellular metabolic process], in Neuroglia, Cell Line, Tumor (PMID 39617010)
- erastin promotes the reaction [darolutamide results in decreased cellular metabolic process], in Prostate, Cell Line, Tumor (PMID 39309439)
- erastin results in decreased cellular metabolic process, in Hep G2 Cells (PMID 31323261, 39983889)
- erastin results in decreased cellular metabolic process, in Kidney Tubules, Proximal, Epithelial Cells, Cell Line, Transformed (PMID 34785303)
- erastin results in decreased cellular metabolic process, in Lens, Crystalline, Epithelial Cells, Cell Line (PMID 37648051)
- erastin results in decreased cellular metabolic process, in Bronchi, Epithelial Cells, Cell Line, Transformed (PMID 38641223)
- erastin results in decreased cellular metabolic process, in Salivary Glands, Cell Line, Tumor (PMID 38253083)
- erastin results in decreased cellular metabolic process, in Kidney Tubules, Proximal, Cell Line, Transformed (PMID 30804470, 38014886)
- erastin results in decreased cellular metabolic process, in Pancreas, Cell Line, Tumor (PMID 38115220)
- erastin results in decreased cellular metabolic process, in Prostate, Cell Line, Tumor (PMID 39309439)
- erastin results in decreased cellular metabolic process, in Epithelial Cells, Tumor Cells, Cultured, Spheroids, Cellular (PMID 38636790)
- erastin results in decreased cellular metabolic process, in Human Umbilical Vein Endothelial Cells (PMID 38727095)
- erastin results in decreased cellular metabolic process, in Cervix Uteri, Cell Line, Tumor (PMID 38727079)
- erastin results in decreased cellular metabolic process, in HeLa Cells (PMID 38727079)
- erastin results in decreased cellular metabolic process, in Tongue, Cell Line, Tumor (PMID 40009568)
- [FASN protein affects the susceptibility to erastin] which affects cellular metabolic process, in Prostate, Cell Line, Tumor (PMID 39309439)
- ferrostatin-1 affects the reaction [KDM4A protein affects the reaction [[cobaltous chloride results in decreased abundance of Oxygen] inhibits the reaction [erastin results in decreased cellular metabolic process]]], in Cervix Uteri, Cell Line, Tumor (PMID 38727079)
- ferrostatin-1 affects the reaction [KDM4A protein affects the reaction [[cobaltous chloride results in decreased abundance of Oxygen] inhibits the reaction [erastin results in decreased cellular metabolic process]]], in HeLa Cells (PMID 38727079)
- ferrostatin-1 inhibits the reaction [erastin results in decreased cellular metabolic process], in Hep G2 Cells (PMID 31323261)
- ferrostatin-1 inhibits the reaction [erastin results in decreased cellular metabolic process], in Lens, Crystalline, Epithelial Cells, Cell Line (PMID 37648051)
- ferrostatin-1 inhibits the reaction [erastin results in decreased cellular metabolic process], in Cervix Uteri, Cell Line, Tumor (PMID 38727079)
- ferrostatin-1 inhibits the reaction [erastin results in decreased cellular metabolic process], in HeLa Cells (PMID 38727079)
- ferrostatin-1 inhibits the reaction [erastin results in decreased cellular metabolic process], in Kidney Tubules, Proximal, Cell Line, Transformed (PMID 30804470)
- ferrostatin-1 inhibits the reaction [HMOX1 protein promotes the reaction [erastin results in decreased cellular metabolic process]], in Pancreas, Cell Line, Tumor (PMID 38115220)
- ferrostatin-1 promotes the reaction [[cobaltous chloride results in decreased abundance of Oxygen] inhibits the reaction [erastin results in decreased cellular metabolic process]], in Cervix Uteri, Cell Line, Tumor (PMID 38727079)
- ferrostatin-1 promotes the reaction [[cobaltous chloride results in decreased abundance of Oxygen] inhibits the reaction [erastin results in decreased cellular metabolic process]], in HeLa Cells (PMID 38727079)
- GJA1 protein affects the reaction [erastin results in decreased cellular metabolic process], in Kidney Tubules, Proximal, Epithelial Cells, Cell Line, Transformed (PMID 34785303)
- HMOX1 protein promotes the reaction [erastin results in decreased cellular metabolic process], in Pancreas, Cell Line, Tumor (PMID 38115220)
- indol-3-yl pyruvic acid inhibits the reaction [erastin results in decreased cellular metabolic process], in Bronchi, Epithelial Cells, Cell Line, Transformed (PMID 38641223)
- INHBA protein promotes the reaction [erastin results in decreased cellular metabolic process], in Kidney Tubules, Proximal, Cell Line, Transformed (PMID 30804470)
- KDM4A protein affects the reaction [[cobaltous chloride results in decreased abundance of Oxygen] inhibits the reaction [erastin results in decreased cellular metabolic process]], in Cervix Uteri, Cell Line, Tumor (PMID 38727079)
- KDM4A protein affects the reaction [[cobaltous chloride results in decreased abundance of Oxygen] inhibits the reaction [erastin results in decreased cellular metabolic process]], in HeLa Cells (PMID 38727079)
- KEAP1 protein affects the reaction [erastin results in decreased cellular metabolic process], in Kidney Tubules, Proximal, Cell Line, Transformed (PMID 30804470)
- liproxstatin-1 inhibits the reaction [erastin results in decreased cellular metabolic process], in Tongue, Cell Line, Tumor (PMID 40009568)
- MB protein promotes the reaction [erastin results in decreased cellular metabolic process], in Pancreas, Cell Line, Tumor (PMID 38115220)
- NecroX-5 inhibits the reaction [erastin results in decreased cellular metabolic process], in Kidney Tubules, Proximal, Cell Line, Transformed (PMID 30804470)
- NFE2L2 protein affects the reaction [2-(5-benzo(1,3)dioxol-5-yl-2-tert-butyl-3H-imidazol-4-yl)-6-methylpyridine hydrochloride inhibits the reaction [erastin results in decreased cellular metabolic process]], in Kidney Tubules, Proximal, Cell Line, Transformed (PMID 30804470)
- NFE2L2 protein affects the reaction [4-(5-benzo(1,3)dioxol-5-yl-4-pyridin-2-yl-1H-imidazol-2-yl)benzamide inhibits the reaction [erastin results in decreased cellular metabolic process]], in Kidney Tubules, Proximal, Cell Line, Transformed (PMID 30804470)
- NFE2L2 protein affects the reaction [KEAP1 protein affects the reaction [erastin results in decreased cellular metabolic process]], in Kidney Tubules, Proximal, Cell Line, Transformed (PMID 30804470)
- NNMT protein affects the reaction [erastin results in decreased cellular metabolic process], in Hep G2 Cells (PMID 39983889)
- NOTCH1 protein affects the reaction [erastin results in decreased cellular metabolic process], in Salivary Glands, Cell Line, Tumor (PMID 38253083)
- Palmitic Acid affects the reaction [[FASN protein affects the susceptibility to erastin] which affects cellular metabolic process], in Prostate, Cell Line, Tumor (PMID 39309439)
- PDCD1 protein affects the reaction [erastin results in decreased cellular metabolic process], in Epithelial Cells, Tumor Cells, Cultured, Spheroids, Cellular (PMID 38636790)
- picein inhibits the reaction [erastin results in decreased cellular metabolic process], in Human Umbilical Vein Endothelial Cells (PMID 38727095)
- SESN2 protein inhibits the reaction [erastin results in decreased cellular metabolic process], in Hep G2 Cells (PMID 31323261)
- SREBF1 protein affects the reaction [erastin results in decreased cellular metabolic process], in Prostate, Cell Line, Tumor (PMID 39309439)
- TGFB1 protein promotes the reaction [erastin results in decreased cellular metabolic process], in Kidney Tubules, Proximal, Cell Line, Transformed (PMID 30804470)
- U 0126 inhibits the reaction [erastin results in decreased cellular metabolic process], in Kidney Tubules, Proximal, Cell Line, Transformed (PMID 30804470)
- Acetylcysteine inhibits the reaction [erastin results in increased ferroptosis], in Bone and Bones, Cell Line, Tumor (PMID 24439385)
- Dimethyl Fumarate promotes the reaction [erastin results in increased ferroptosis], in Kidney, Cell Line, Tumor (PMID 29917289)
- [Dimethyl Fumarate results in increased susceptibility to erastin] which results in increased ferroptosis, in Kidney, Cell Line, Tumor (PMID 29917289)
- erastin analog results in increased ferroptosis, in Skin, Cell Line, Tumor (PMID 24439385)
- erastin analog results in increased ferroptosis, in Connective Tissue, Cell Line, Tumor (PMID 24439385)
- erastin results in increased ferroptosis, in Kidney, Cell Line, Tumor (PMID 24439385, 29917289)
- erastin results in increased ferroptosis, in Bone and Bones, Cell Line, Tumor (PMID 24439385)
- erastin results in increased ferroptosis, in Skin, Cell Line, Tumor (PMID 24439385)
- erastin results in increased ferroptosis, in B-Lymphocytes, Cell Line, Tumor (PMID 24439385)
- erastin results in increased ferroptosis, in Hep G2 Cells (PMID 31323261)
- erastin results in increased ferroptosis, in Bronchi, Epithelial Cells, Cell Line, Transformed (PMID 38641223)
- ferrostatin-1 inhibits the reaction [erastin results in increased ferroptosis], in Hep G2 Cells (PMID 31323261)
- FH protein inhibits the reaction [erastin results in increased ferroptosis], in Kidney, Cell Line, Tumor (PMID 29917289)
- Glutathione inhibits the reaction [erastin results in increased ferroptosis], in Bone and Bones, Cell Line, Tumor (PMID 24439385)
- Vitamin E inhibits the reaction [erastin results in increased ferroptosis], in B-Lymphocytes, Cell Line, Tumor (PMID 24439385)
- Vitamin E inhibits the reaction [erastin results in increased ferroptosis], in Kidney, Cell Line, Tumor (PMID 24439385)
- erastin analog results in decreased glutathione biosynthetic process, in Connective Tissue, Cell Line, Tumor (PMID 24439385)
- erastin results in decreased glutathione biosynthetic process, in Connective Tissue, Cell Line, Tumor (PMID 24439385)
- erastin results in decreased glutathione biosynthetic process, in Bone and Bones, Cell Line, Tumor (PMID 24439385)
- erastin results in decreased glutathione biosynthetic process, in Skin, Cell Line, Tumor (PMID 24439385)
- erastin results in decreased glutathione biosynthetic process, in Hep G2 Cells, Intracellular Space (PMID 31323261)
- SESN2 protein inhibits the reaction [erastin results in decreased glutathione biosynthetic process], in Hep G2 Cells, Intracellular Space (PMID 31323261)
- astaxanthine inhibits the reaction [[erastin affects glutathione metabolic process] which results in decreased abundance of Glutathione], in Lens, Crystalline, Epithelial Cells, Cell Line, Intracellular Space (PMID 37648051)
- [cobaltous chloride results in decreased abundance of Oxygen] inhibits the reaction [[erastin affects glutathione metabolic process] which results in decreased abundance of Glutathione], in HeLa Cells (PMID 38727079)
- [cobaltous chloride results in decreased abundance of Oxygen] inhibits the reaction [[erastin affects glutathione metabolic process] which results in decreased abundance of Glutathione], in Cervix Uteri, Cell Line, Tumor (PMID 38727079)
- cordycepin inhibits the reaction [[erastin affects glutathione metabolic process] which results in decreased abundance of Glutathione], in Kidney Tubules, Proximal, Cell Line, Transformed (PMID 38014886)
- erastin affects glutathione metabolic process, in Kidney Tubules, Proximal, Epithelial Cells, Cell Line, Transformed (PMID 34785303)
- erastin affects glutathione metabolic process, in Lens, Crystalline, Epithelial Cells, Cell Line, Intracellular Space (PMID 37648051)
- erastin affects glutathione metabolic process, in Kidney Tubules, Proximal, Cell Line, Transformed (PMID 30804470, 38014886)
- erastin affects glutathione metabolic process, in HeLa Cells (PMID 38727079)
- erastin affects glutathione metabolic process, in Cervix Uteri, Cell Line, Tumor (PMID 38727079)
- [erastin affects glutathione metabolic process] which results in decreased abundance of Glutathione, in Kidney Tubules, Proximal, Epithelial Cells, Cell Line, Transformed (PMID 34785303)
- [erastin affects glutathione metabolic process] which results in decreased abundance of Glutathione, in Lens, Crystalline, Epithelial Cells, Cell Line, Intracellular Space (PMID 37648051)
- [erastin affects glutathione metabolic process] which results in decreased abundance of Glutathione, in Kidney Tubules, Proximal, Cells, Cultured (PMID 38670420)
- [erastin affects glutathione metabolic process] which results in decreased abundance of Glutathione, in Kidney Tubules, Proximal, Cell Line, Transformed (PMID 30804470, 38014886)
- [erastin affects glutathione metabolic process] which results in decreased abundance of Glutathione, in HeLa Cells (PMID 38727079)
- [erastin affects glutathione metabolic process] which results in decreased abundance of Glutathione, in Cervix Uteri, Cell Line, Tumor (PMID 38727079)
- ferrostatin-1 affects the reaction [KDM4A protein affects the reaction [[cobaltous chloride results in decreased abundance of Oxygen] inhibits the reaction [[erastin affects glutathione metabolic process] which results in decreased abundance of Glutathione]]], in HeLa Cells (PMID 38727079)
- ferrostatin-1 affects the reaction [KDM4A protein affects the reaction [[cobaltous chloride results in decreased abundance of Oxygen] inhibits the reaction [[erastin affects glutathione metabolic process] which results in decreased abundance of Glutathione]]], in Cervix Uteri, Cell Line, Tumor (PMID 38727079)
- ferrostatin-1 inhibits the reaction [[erastin affects glutathione metabolic process] which results in decreased abundance of Glutathione], in Lens, Crystalline, Epithelial Cells, Cell Line, Intracellular Space (PMID 37648051)
- ferrostatin-1 inhibits the reaction [[erastin affects glutathione metabolic process] which results in decreased abundance of Glutathione], in HeLa Cells (PMID 38727079)
- ferrostatin-1 inhibits the reaction [[erastin affects glutathione metabolic process] which results in decreased abundance of Glutathione], in Cervix Uteri, Cell Line, Tumor (PMID 38727079)
- ferrostatin-1 promotes the reaction [[cobaltous chloride results in decreased abundance of Oxygen] inhibits the reaction [[erastin affects glutathione metabolic process] which results in decreased abundance of Glutathione]], in HeLa Cells (PMID 38727079)
- ferrostatin-1 promotes the reaction [[cobaltous chloride results in decreased abundance of Oxygen] inhibits the reaction [[erastin affects glutathione metabolic process] which results in decreased abundance of Glutathione]], in Cervix Uteri, Cell Line, Tumor (PMID 38727079)
- gap 27 peptide inhibits the reaction [[erastin affects glutathione metabolic process] which results in decreased abundance of Glutathione], in Kidney Tubules, Proximal, Epithelial Cells, Cell Line, Transformed (PMID 34785303)
- GJA1 protein affects the reaction [[erastin affects glutathione metabolic process] which results in decreased abundance of Glutathione], in Kidney Tubules, Proximal, Epithelial Cells, Cell Line, Transformed (PMID 34785303)
- KDM4A protein affects the reaction [[cobaltous chloride results in decreased abundance of Oxygen] inhibits the reaction [[erastin affects glutathione metabolic process] which results in decreased abundance of Glutathione]], in Cervix Uteri, Cell Line, Tumor (PMID 38727079)
- KDM4A protein affects the reaction [[cobaltous chloride results in decreased abundance of Oxygen] inhibits the reaction [[erastin affects glutathione metabolic process] which results in decreased abundance of Glutathione]], in HeLa Cells (PMID 38727079)
- leonurine inhibits the reaction [[erastin affects glutathione metabolic process] which results in decreased abundance of Glutathione], in Kidney Tubules, Proximal, Cells, Cultured (PMID 38670420)
